Curated chemical-gene interactions, Comparative Toxicogenomics Database
Organism: Bos taurus

The compound results in increased expression of mRNA:
- COL2A1, MATN1, NOS2 (PMID 18255322)
- NOS3 (PMID 10679488)
- PTGS2 (PMID 11165876)
- SOD1 (PMID 23101731)
- TXNRD1 (PMID 15521073)

The compound results in increased expression of protein:
- COL2A1 (PMID 18255322)
- HMOX1 (PMID 19131585)
- NOS3 (PMID 10679488)

The compound results in increased oxidation of protein:
- CYC1 (PMID 17085975)

The compound results in increased activity of protein:
- NOS3 (PMID 10679488)

The compound affects the expression of protein:
- SOD1 (PMID 23101731)

Interactions in context:
- [Copper Sulfate co-treated with the compound] affects the metabolism of ALB protein (PMID 11487471)
- [Heme co-treated with the compound] results in increased metabolism of ALB protein (PMID 22056765)
- Nitrites affects the reaction [[Heme co-treated with the compound] results in increased metabolism of ALB protein] (PMID 22056765)
- CAT protein inhibits the reaction [the compound results in increased expression of NOS3 mRNA] (PMID 10679488)
- CAT protein results in decreased abundance of the compound (PMID 19231354)
- [CAT protein results in decreased abundance of the compound] which results in decreased reduction of bis(2,9-dimethyl-1,10-phenanthroline)copper(II) (PMID 19231354)
- CAT protein results in increased metabolism of the compound (PMID 31301288)
- puerarin inhibits the reaction [CAT protein binds to and results in increased metabolism of the compound] (PMID 30672062)
- Deferoxamine inhibits the reaction [the compound promotes the reaction [CYC1 protein binds to CYC1 protein]] (PMID 17085975)
- the compound promotes the reaction [CYC1 protein binds to CYC1 protein] (PMID 17085975)
- 6-hydroxy-2,5,7,8-tetramethylchroman-2-carboxylic acid inhibits the reaction [[[LPO protein co-treated with the compound] results in increased oxidation of Acrylonitrile] which results in increased chemical synthesis of Cyanides] (PMID 19825401)
- Acetylcysteine promotes the reaction [[[LPO protein co-treated with the compound] results in increased oxidation of Acrylonitrile] which results in increased chemical synthesis of Cyanides] (PMID 19825401)
- Cysteine promotes the reaction [[[LPO protein co-treated with the compound] results in increased oxidation of Acrylonitrile] which results in increased chemical synthesis of Cyanides] (PMID 19825401)
- Ethinyl Estradiol promotes the reaction [[LPO protein co-treated with the compound] results in increased oxidation of NAD] (PMID 16944280)
- Glutathione inhibits the reaction [[LPO protein co-treated with the compound] results in increased oxidation of Albuterol] (PMID 19462961)
- Glutathione inhibits the reaction [[LPO protein co-treated with the compound] results in increased oxidation of Fenoterol] (PMID 19462961)
- Glutathione promotes the reaction [[[LPO protein co-treated with the compound] results in increased oxidation of Acrylonitrile] which results in increased chemical synthesis of Cyanides] (PMID 19825401)
- Indomethacin inhibits the reaction [[[LPO protein co-treated with the compound] results in increased oxidation of Acrylonitrile] which results in increased chemical synthesis of Cyanides] (PMID 19825401)
- [LPO protein co-treated with the compound] affects the oxidation of Estradiol (PMID 16944280)
- [LPO protein co-treated with the compound] affects the oxidation of Estriol (PMID 16944280)
- [LPO protein co-treated with the compound] affects the oxidation of Estrone (PMID 16944280)
- [LPO protein co-treated with the compound] affects the oxidation of Ethinyl Estradiol (PMID 16944280)
- [LPO protein co-treated with the compound] results in increased metabolism of 2-amino-1-methyl-6-phenylimidazo(4,5-b)pyridine (PMID 15606142)
- [LPO protein co-treated with the compound] results in increased metabolism of 2-amino-3,8-dimethylimidazo(4,5-f)quinoxaline (PMID 15606142)
- [LPO protein co-treated with the compound] results in increased metabolism of 2-amino-3-methylimidazo(4,5-f)quinoline (PMID 15606142)
- [LPO protein co-treated with the compound] results in increased metabolism of 4-biphenylamine (PMID 15606142)
- [LPO protein co-treated with the compound] results in increased metabolism of benzidine (PMID 15606142)
- [LPO protein co-treated with the compound] results in increased metabolism of Nitrites (PMID 22434701)
- [LPO protein co-treated with the compound] results in increased oxidation of Acrylonitrile (PMID 19825401)
- [[LPO protein co-treated with the compound] results in increased oxidation of Acrylonitrile] which results in increased chemical synthesis of Cyanides (PMID 19825401)
- [LPO protein co-treated with the compound] results in increased oxidation of Albuterol (PMID 19462961)
- [LPO protein co-treated with the compound] results in increased oxidation of Fenoterol (PMID 19462961)
- [LPO protein co-treated with the compound] results in increased oxidation of Terbutaline (PMID 19462961)
- Methimazole inhibits the reaction [[LPO protein co-treated with the compound] results in increased oxidation of Albuterol] (PMID 19462961)
- Methimazole inhibits the reaction [[LPO protein co-treated with the compound] results in increased oxidation of Fenoterol] (PMID 19462961)
- Penicillamine promotes the reaction [[[LPO protein co-treated with the compound] results in increased oxidation of Acrylonitrile] which results in increased chemical synthesis of Cyanides] (PMID 19825401)
- Quercetin inhibits the reaction [[[LPO protein co-treated with the compound] results in increased oxidation of Acrylonitrile] which results in increased chemical synthesis of Cyanides] (PMID 19825401)
- resorcinol inhibits the reaction [[[LPO protein co-treated with the compound] results in increased oxidation of Acrylonitrile] which results in increased chemical synthesis of Cyanides] (PMID 19825401)
- Sodium Azide inhibits the reaction [[[LPO protein co-treated with the compound] results in increased oxidation of Acrylonitrile] which results in increased chemical synthesis of Cyanides] (PMID 19825401)
- Sodium Azide inhibits the reaction [[LPO protein co-treated with the compound] results in increased oxidation of Albuterol] (PMID 19462961)
- Sodium Azide inhibits the reaction [[LPO protein co-treated with the compound] results in increased oxidation of Fenoterol] (PMID 19462961)
- Sodium Cyanide inhibits the reaction [[LPO protein co-treated with the compound] results in increased oxidation of Albuterol] (PMID 19462961)
- Sodium Cyanide inhibits the reaction [[LPO protein co-treated with the compound] results in increased oxidation of Fenoterol] (PMID 19462961)
- Sodium Nitrite promotes the reaction [[[LPO protein co-treated with the compound] results in increased oxidation of Acrylonitrile] which results in increased chemical synthesis of Cyanides] (PMID 19825401)
- sodium thiocyanate inhibits the reaction [[LPO protein co-treated with the compound] results in increased oxidation of Albuterol] (PMID 19462961)
- sodium thiocyanate inhibits the reaction [[LPO protein co-treated with the compound] results in increased oxidation of Fenoterol] (PMID 19462961)
- 4-amino-TEMPO inhibits the reaction [MPO protein results in increased degradation of the compound] (PMID 34085520)
- [ethylenediamine binds to TEMPO] inhibits the reaction [MPO protein results in increased degradation of the compound] (PMID 34085520)
- MPO protein results in increased degradation of the compound (PMID 34085520)
- [Putrescine binds to TEMPO] inhibits the reaction [MPO protein results in increased degradation of the compound] (PMID 34085520)
- TEMPOL-H inhibits the reaction [MPO protein results in increased degradation of the compound] (PMID 34085520)
- Acetylcysteine inhibits the reaction [the compound results in increased expression of NOS3 mRNA] (PMID 10679488)
- ebselen inhibits the reaction [the compound results in increased expression of NOS3 mRNA] (PMID 10679488)
- the compound inhibits the reaction [Rosiglitazone results in increased activity of PPARG protein] (PMID 17622750)
- [Rosiglitazone co-treated with the compound] results in increased expression of PPARG protein (PMID 17622750)
- [Copper Sulfate co-treated with the compound] affects the metabolism of RNASE1 protein (PMID 11487471)
- [SAO protein results in increased metabolism of Spermine] which results in increased abundance of the compound (PMID 16019149)
- [Carbon Dioxide co-treated with the compound] promotes the reaction [Copper results in increased activity of SOD1 protein] (PMID 17070914)
- Resveratrol inhibits the reaction [TNF protein results in increased abundance of the compound] (PMID 20978231)
- TNF protein results in increased abundance of the compound (PMID 20978231)
- TSHB protein results in increased abundance of the compound (PMID 11108245)

Effects on cell and tissue processes:
- the compound results in increased apoptotic DNA fragmentation, in Carotid Arteries, Endothelial Cells (PMID 15867141)
- olmesartan inhibits the reaction [the compound results in increased apoptotic DNA fragmentation], in Carotid Arteries, Endothelial Cells (PMID 15867141)
- temocapril hydrochloride inhibits the reaction [the compound results in increased apoptotic DNA fragmentation], in Carotid Arteries, Endothelial Cells (PMID 15867141)
- 2-(2-amino-3-methoxyphenyl)-4H-1-benzopyran-4-one inhibits the reaction [LY 117018 inhibits the reaction [the compound results in increased apoptotic process]], in Carotid Arteries, Endothelial Cells, Cells, Cultured (PMID 18541231)
- Fulvestrant inhibits the reaction [LY 117018 inhibits the reaction [the compound results in increased apoptotic process]], in Carotid Arteries, Endothelial Cells, Cells, Cultured (PMID 18541231)
- the compound results in increased apoptotic process, in Carotid Arteries, Endothelial Cells, Cells, Cultured (PMID 18541231)
- the compound results in increased apoptotic process, in Carotid Arteries, Endothelial Cells (PMID 15867141)
- LY 117018 inhibits the reaction [the compound results in increased apoptotic process], in Carotid Arteries, Endothelial Cells, Cells, Cultured (PMID 18541231)
- olmesartan inhibits the reaction [the compound results in increased apoptotic process], in Carotid Arteries, Endothelial Cells (PMID 15867141)
- temocapril hydrochloride inhibits the reaction [the compound results in increased apoptotic process], in Carotid Arteries, Endothelial Cells (PMID 15867141)
- ethyl 5-amino-6,7,8,9-tetrahydro-2-methyl-4-phenylbenzo(1,8)naphthyridine-3-carboxylate inhibits the reaction [the compound results in increased cell death], in Adrenal Medulla, Chromaffin Cells, Cells, Cultured (PMID 15111641)
- the compound results in increased cell death, in Adrenal Medulla, Chromaffin Cells, Cells, Cultured (PMID 15111641)
- [Fatty Acids, Nonesterified affects cellular response to oxidative stress] which results in increased abundance of the compound, in Hepatocytes, Cells, Cultured (PMID 37709032)
- nuciferine inhibits the reaction [[Fatty Acids, Nonesterified affects cellular response to oxidative stress] which results in increased abundance of the compound], in Hepatocytes, Cells, Cultured (PMID 37709032)
- TFEB affects the reaction [nuciferine inhibits the reaction [[Fatty Acids, Nonesterified affects cellular response to oxidative stress] which results in increased abundance of the compound]], in Hepatocytes, Cells, Cultured (PMID 37709032)
- CAT protein inhibits the reaction [the compound results in increased positive regulation of tryptophan metabolic process] (PMID 26686552)
- CAT protein inhibits the reaction [[the compound results in increased positive regulation of tryptophan metabolic process] which results in increased chemical synthesis of 6-formylindolo(3,2-b)carbazole] (PMID 26686552)
- CAT protein inhibits the reaction [[the compound results in increased positive regulation of tryptophan metabolic process] which results in increased chemical synthesis of indole-3-acetaldehyde] (PMID 26686552)
- the compound affects reactive oxygen species metabolic process, in Pulmonary Artery, Endothelial Cells, Cells, Cultured (PMID 34369038)
- [the compound affects reactive oxygen species metabolic process] which results in increased abundance of Reactive Oxygen Species, in Pulmonary Artery, Endothelial Cells, Cells, Cultured (PMID 34369038)
- somatotropin releasing hormone (1-29)amide, N-acetyl-Tyr(1),Arg(2)- inhibits the reaction [[the compound affects reactive oxygen species metabolic process] which results in increased abundance of Reactive Oxygen Species], in Pulmonary Artery, Endothelial Cells, Cells, Cultured (PMID 34369038)
- the compound affects regulation of collagen biosynthetic process, in Chondrocytes, Cells, Cultured (PMID 10398891)
- the compound results in increased response to oxidative stress, in Carotid Arteries, Endothelial Cells (PMID 15867141)
- olmesartan inhibits the reaction [the compound results in increased response to oxidative stress], in Carotid Arteries, Endothelial Cells (PMID 15867141)
- temocapril hydrochloride inhibits the reaction [the compound results in increased response to oxidative stress], in Carotid Arteries, Endothelial Cells (PMID 15867141)

Compound: Hydrogen Peroxide (MeSH D006861)
